Type: protein
Organism: Homo sapiens

Curated causal relations that act on it:
1. SRC (Proto-oncogene tyrosine-protein kinase Src) up-regulates the activity of [this protein] by phosphorylation at Tyr45 (SENNKLTySHGNYLF).
  Evidence (PMID 23471971; Chlorocebus aethiops, COS-7 cell; done): We found that TI-VAMP is phosphorylated in vitro by c-Src kinase on tyrosine 45 of the Longin domain.Mimicking tyrosine 45 phosphorylation activates both t-SNARE binding and exocytosis of TI-VAMP.

Regulated entity: VAMP7
Identifier: P51809
Protein name: Vesicle-associated membrane protein 7